Curated chemical-gene interactions, Comparative Toxicogenomics Database
Organism: Oryctolagus cuniculus

Effects on cell and tissue processes:
- the compound results in increased manganese ion transmembrane transport, in Reticulocytes, Cells, Cultured (PMID 8735697)
- the compound results in increased manganese ion transmembrane transport, in Erythrocytes, Cells, Cultured (PMID 8735697)
- Enzymes and Coenzymes promotes the reaction [the compound results in increased negative regulation of cap-dependent translational initiation], in Reticulocytes, Cell-Free System (PMID 25268112)
- the compound results in increased negative regulation of cap-dependent translational initiation, in Reticulocytes, Cell-Free System (PMID 25268112)
- the compound results in increased positive regulation of viral translation, in Reticulocytes, Cell-Free System (PMID 25268112)
- Ketamine inhibits the reaction [the compound results in increased vasoconstriction], in Lung, Arteries (PMID 7705129)
- the compound results in increased vasoconstriction, in Aorta (PMID 7620700)
- the compound results in increased vasoconstriction, in Lung, Arteries (PMID 7705129)

Compound: Potassium Chloride (MeSH D011189)
